Organism: Homo sapiens
Location: Cell membrane; Cytoplasm; myofibril; sarcomere
General function: Involved in Rho guanyl-nucleotide exchange factor activity
Specific function: May play a role in actin cytoskeleton reorganization in different tissues since its activation induces formation of actin stress fibers. It works as a guanine nucleotide exchange factor for Rho family of small GTPases. Links specifically G alpha q/11- coupled receptors to RHOA activation. May be an important regulator of processes involved in axon and dendrite formation. In neurons seems to be an exchange factor primarily for RAC1. Involved in skeletal myogenesis
Domains: RhoGEF (PF00621)

Associated metabolites
Guanosine triphosphate; Guanosine diphosphate; Guanosine monophosphate

Gene Ontology
Component: cell part; intracellular
Function: ras guanyl-nucleotide exchange factor activity; rho guanyl-nucleotide exchange factor activity; small gtpase regulator activity; enzyme regulator activity; gtpase regulator activity; nucleoside-triphosphatase regulator activity
Process: biological regulation; regulation of cellular process; regulation of biological process; regulation of small gtpase mediated signal transduction; regulation of rho protein signal transduction; regulation of ras protein signal transduction; regulation of cell communication; regulation of signal transduction

References
PMID 15489334, PMID 16541075, PMID 12547822, PMID 11861769, PMID 15069594, PMID 15632174, PMID 16314529, PMID 17606614, PMID 18096806

Protein: Guanine nucleotide exchange factor GEFT (gene GEFT, UniProt Q86VW2, HMDBP11499, locus 12q13.3); also called Rac/Cdc42/Rho exchange factor GEFT, RhoA/Rac/Cdc42 guanine nucleotide exchange factor GEFT, p63RhoGEF